Text mining of the figure suggests these Homo sapiens genes: KRAS, HRAS, NRAS, AKT1, RAC1, RAC2, RAC3, RHOG, RHO, RHOD, RHOA, RHOB, RHOC, ANGPT1, ANGPT2, ANGPT4, AREG, BDNF, CSF1, EFNA1, EFNA2, EFNA3, EFNA4, EFNA5, EGF, EREG, FGF1, FGF10, FGF16, FGF17, FGF18, FGF19, FGF2, FGF20, FGF21, FGF22, FGF23, FGF3, FGF4, FGF5, FGF6, FGF7, FGF8, FGF9, FLT3LG, HGF, IGF1, IGF2, INS, KITLG, NGF, NTF3, NTF4, PDGFA, PDGFB, PDGFC, PDGFD, PGF, TGFA, VEGFA, VEGFB, VEGFC, VEGFD, MAPK8, MAPK9, MAPK10, MAPK3, MAPK7, ZHX2, ARAF, BRAF, RAF1, MAP3K2, MAP3K3, MAPK1, MAPK11, MAPK12, MAPK13, MAPK14, CRK, AIMP2, GRAP2, AHSA1, POLDIP2, NHERF2, MAP4K1, MAP3K5, MAP3K11, MAP2K2, MAP2K1, MAP2K5, MAP2K4, MAP2K3, MAP2K6

Caption: Overview of the MAPK signaling pathway
Paper: Mechanisms of the JNK/p38 MAPK signaling pathway in drug resistance in ovarian cancer. Yu-Ting Ma, et al. Front Oncol. 2025;15(NA). PMC12063130, F1
Pathway figure: The JNK/p38 MAPK signaling pathway in drug resistance in ovarian cancer
